MIR369 (Homo sapiens): relations recorded in Comparative Toxicogenomics Database

MIR369 is affected by 17beta-estradiol [PMID 22113133, 22950660]; 2,3,7,8-tetrachlorodibenzodioxine [PMID 30096437]; beryllium sulfate [PMID 33197057]; ethanol [PMID 21878650].